Fgfbp3 (MGI:MGI:1919764)
Organism: Mus musculus
Type: Gene Ontology causal activity model

Annotated activities:
- Fgfbp3 has fibroblast growth factor binding [GO_REF:0000008]
- Fgfbp3 has heparin binding [GO_REF:0000008]
- Fgfbp3 acts causally upstream of or within positive regulation of vascular permeability [GO_REF:0000008]
- Fgfbp3 acts causally upstream of or within positive regulation of fibroblast growth factor receptor signaling pathway [GO_REF:0000008]
Other statements:
- Fgfbp3 (located in extracellular region) [GO_REF:0000008]